MNXR114898: phosphogluconate dehydrogenase

Reaction: 6-phospho-2-dehydro-D-gluconate (MNXM1218) + NAD(P)H (MNXM162231) = NAD(P) (MNXM137) + 6-phospho-D-gluconate (MNXM734080)
Not balanced or not checked.
EC numbers: 1.1.1.43 (phosphogluconate 2-dehydrogenase)

The same reaction in each source database:
- MetaCyc 1.1.1.43-RXN: D-gluconate 6-phosphate + NAD(P)+ <= 2-dehydro-6-phospho-D-gluconate + NAD(P)H + H+
- ModelSEED rxn16890 (phosphogluconate dehydrogenase; 1.1.1.43-RXN.c; 2-keto-6-phosphogluconate reductase; 6-phospho-D-gluconate:NAD(P)+ 2-oxidoreductase; 6-phosphogluconate dehydrogenase (NAD); 6-phosphogluconic dehydrogenase; gluconate 6-phosphate dehydrogenase; phosphogluconate 2-dehydrogenase): 6-Phospho-D-gluconate + NAD-P-OR-NOP = H+ + 6-Phospho-2-dehydro-D-gluconate + NADH-P-OR-NOP
